MNXR183529: dipeptidyl-peptidase III

Reaction: Peptides-holder + H(+) + DIPEPTIDES = Dipeptidyl-Peptidase-III-Substrates + H2O
Mass and charge balanced.
Compounds:
- Peptides-holder (MNXM1091371; seedM:cpd36163), C2H3NO2*2, charge 0, SMILES [*][NH2+][C@@H]([*])C(=O)[O-]
- H(+) (MNXM1; mnx:PROTON), H, charge 1, SMILES [H+]
- DIPEPTIDES (MNXM511494; seedM:cpd26871), C4H6N2O3*2, charge 0, SMILES [*]C([NH3+])C(=O)NC([*])C(=O)[O-]
- Dipeptidyl-Peptidase-III-Substrates (MNXM1091483; seedM:cpd37232), C6H8N3O4*4, charge 1, SMILES [*]OC(=O)[C@H]([*])NC(=O)[C@H]([*])NC(=O)[C@H]([*])[NH3+]
- H2O (WATER; mnx:WATER), H2O, charge 0, SMILES [H]O[H]
EC numbers: 3.4.14.4 (dipeptidyl-peptidase III)

The same reaction in each source database:
- ModelSEED rxn40528: H2O + Dipeptidyl-Peptidase-III-Substrates = H+ + DIPEPTIDES + Peptides-holder
